SNARE complex (VAMP2, SNAP25, STX1a, CPLX2)

Organism: Homo sapiens

Subunits
Complexin-2 (CPLX2, UniProt Q6PUV4). Negatively regulates the formation of synaptic vesicle clustering at active zone to the presynaptic membrane in postmitotic neurons. Positively regulates a late step in synaptic vesicle exocytosis. Also involved in mast cell exocytosis (By similarity).
Synaptosomal-associated protein 25 (SNAP25, UniProt P60880). t-SNARE involved in the molecular regulation of neurotransmitter release. May play an important role in the synaptic function of specific neuronal systems. Associates with proteins involved in vesicle docking and membrane fusion. Regulates plasma membrane recycling through its interaction with CENPF
Syntaxin-1A (STX1A, UniProt Q16623). Potentially involved in docking of synaptic vesicles at presynaptic active zones. May play a critical role in neurotransmitter exocytosis. May mediate Ca(2+)-regulation of exocytosis acrosomal reaction in sperm.
Vesicle-associated membrane protein 2 (VAMP2, UniProt P63027). Involved in the targeting and/or fusion of transport vesicles to their target membrane.